PEN3, tirucalladienol synthase (Arabidopsis thaliana)

Lipid-related gene in the LIPID MAPS Proteome Database (LMP011354). Gene ID 833612. UniProt Q9LVY2.

Synonyms: ATPEN3; MAB16.10; MAB16_10; PEN3; putative pentacyclic triterpene synthase 3
Alternate names: tirucalladienol synthase
EC Number: 5.4.99.56
KEGG pathways: Sesquiterpenoid and triterpenoid biosynthesis
BioCyc pathways: mangrove triterpenoid biosynthesis
Reactome pathways: Cholesterol biosynthesis
GO function: lupeol synthase activity (ISS)
GO component: plasmodesma (IDA)
Domains: Squalene cyclase; Terpene synthase, conserved site; Terpenoid cyclases/protein prenyltransferase alpha-alpha toroid